Organism: Homo sapiens

Regulation collected from pathway and interaction resources:
1. SP1 (Transcription factor Sp1) induces transcription of [this gene product] [ExTRI, HTRI, HTRIdb, NTNU.Curated, DoRothEA confidence D; PMID 11955626]
2. YY1 (Transcriptional repressor protein YY1) induces transcription of [this gene product] [ExTRI, HOCOMOCO, HTRI, HTRIdb, NTNU.Curated, DoRothEA confidence C; PMID 11955626]

Intercellular roles and location: intracellular

Target: NDUFS8
Identifier: O00217
Protein name: NADH dehydrogenase [ubiquinone] iron-sulfur protein 8, mitochondrial